Organism: Homo sapiens

Complexes listed under this subunit:
ZRSR2/[this subunit]: [this subunit], ZRSR2 [SIGNOR]
SF3B1 x2, [this subunit] x2 [PDB; PDB:7sn6]
KDM1A, [this subunit], RCOR1 [PDB; PDB:9dwu]
HT_SC_Cluster304: KHDRBS3, [this subunit], KHDRBS1, SF1, KHDRBS2, QKI [Compleat]
U2AF1/[this subunit]: [this subunit], U2AF1 [ComplexPortal, PDB, SIGNOR; PMID 14755292; PDB:1jmt]
[this subunit] x2 [PDB; PDB:3vai, PDB:3vaf, PDB:4tu9, PDB:4tu8, PDB:3vaj, PDB:4tu7, PDB:3vam, PDB:3val]
SF1-U2AF65 splicing factor complex: [this subunit] x2, SF1 x2 [ComplexPortal, PDB; PMID 12923550, 8061611, 23273425, 4065410, 17024186, 14755292; PDB:1opi, PDB:4fxw, PDB:1o0p, PDB:2m0g]
CF IIAm complex (Cleavage factor IIAm complex): NUDT21, DHX16, PCF11, ERCC3, SFPQ, [this subunit], PTBP1, MRE11, U2AF1, TJP1, CAPRIN1, CPSF6, CPSF7, GTF2H4, CLP1, CPSF3 [CORUM, Compleat; PMID 11060040]

Subunit: U2AF2